Drug: Acetaminophen (JP19/USP)
KEGG drug D00217
Also called: Paracetamol (INN); Tylenol (TN)

## Properties
- Formula: C8H9NO2
- Exact mass: 151.0633
- Mol weight: 151.16

## Efficacy
- Analgesic, Antipyretic

## Targets
- PTGS1 (COX1)
- PTGS2 (COX2)

## Pathways of the targets
- Arachidonic acid metabolism (hsa00590)

## Class
- Anti-inflammatory
- DG01981  Anilide derivative, anti-inflammatory

## Classification
- Anatomical Therapeutic Chemical (ATC) classification > N NERVOUS SYSTEM > N02 ANALGESICS > N02B OTHER ANALGESICS AND ANTIPYRETICS > N02BE Anilides > N02BE01 Paracetamol
- Therapeutic category of drugs in Japan > 1  Agents affecting nervous system and sensory organs > 11  Agents affecting central nervous system > 114  Antipyretics and analgesics, anti-inflammatory agents > 1141  Anilines
- Classification of Japanese OTC drugs > Agents for nervous and sensory systems > 01 Cold remedy (oral use)
- Classification of Japanese OTC drugs > Agents for nervous and sensory systems > 03 Antipyretic analgesic agents
- Risk category of Japanese OTC drugs > Second-class OTC drugs > Inorganic and organic chemicals > Acetaminophen
- Drug groups > Anti-inflammatory > DG01981  Anilide derivative, anti-inflammatory
- Target-based classification of drugs > Enzymes > Oxidoreductases (EC1) > Prostaglandin synthase > PTGS1 (COX1)
- Target-based classification of drugs > Enzymes > Oxidoreductases (EC1) > Prostaglandin synthase > PTGS2 (COX2)
- Drugs listed in the Japanese Pharmacopoeia > Chemicals
- Prodrugs [br08324.html]
- Rx-to-OTC switch list in the USA [br08315.html]

## Comment
- Aniline derivative, Anilide derivative
- Same as: C06804
- Therapeutic category: 1141
- ATC code: N02BE01
- Product: D00217<JP/US>
- Product (mixture): D00846<US> D02146<US> D02153<US> D03976<JP> D04044<JP> D04046<JP> D08695<JP> D09999<JP/US> D11561<US> D11628<US> D11850<US> D11851<US> D11897<US> D12295<US>

## Cross-references
- CAS: 103-90-2
- PubChem: 7847284
- ChEBI: 46195
- PDB-CCD: TYL[PDBj]
- LigandBox: D00217
- J-GLOBAL: J4.025H
